Protein complexes predicted from mass spectrometry experiments, hu.MAP 3.0, confidence level 4 of 6 (1 is the highest)
Organism: Homo sapiens

Complex 09129.1: ORMDL2, ORMDL3, SLC2A12, SLC5A5
Complex 09130.1: OCM2, ZNF365, KIAA1549
Complex 09131.1: NOL8, WDR89
Complex 09132.1: FHIP2A, HOOK2
Complex 09133.1: MFAP3L, OPRL1, AIG1, ORMDL1
Complex 09134.1: CYP2E1, PWWP3A, PAQR3, RMDN1
Complex 09135.1: CTRL, ZMYM1, BCAN
Complex 09136.1: FKBP2, GABRA3, LYZL2, TMEM131, TTC17
Complex 09137.1: TNRC6A, TNRC6C, AGO2, AGO1, TNRC6B
Complex 09138.1: TMEM65, TM4SF18, CD320
Complex 09139.1: CYB5R3, ARL6IP1, SVOPL, RTN4
Complex 09140.1: GRK4, GRK6, ENDOG
Complex 09141.1: TCL1B, MAGI3, HPS5
Complex 09142.1: PABPC1L, GSPT2, LARP4B, MKRN2, PAIP1
Complex 09143.1: TUT7, ZNF384, LIN28A
Complex 09144.1: PTPRF, SLC8A1, ACVR1B, FKBP1B, ACVR1, KCNK18, LRRIQ1, TMEM204
Complex 09145.1: CCNB2, TRIM49, CCNA2, RBL1, CKS1B, CCNA1, RBL2, EP300, CREBBP, PKMYT1, SCAPER, CDT1
Complex 09146.1: ANXA13, DEUP1, DGKH
Complex 09147.1: PSIP1, ZNF622, DHX33
Complex 09148.1: MAGEB2, XRN1
Complex 09149.1: SDE2, MAGOHB, RBM8A
Complex 09150.1: ANGPTL7, SHISAL1, FBLN7, CHST9, EDEM2
Complex 09151.1: CDHR4, REV1
Complex 09152.1: IGF1R, MELK, FIBIN, HPSE
Complex 09153.1: SLC25A5, SSR4, ATP5MK
Complex 09154.1: MACROH2A1, H2BW1
Complex 09155.1: ZNF593, RNASEH1, SCAF4, HOXA9, C1QBP, LBR, RBM26, RNF220, BNC2, BHLHA15, RBM23, ZNF579, CACTIN, MBD6, ZFP91, LSM14B, YY1AP1, SP140L, GPATCH2L, RBM27, SS18L2, POLDIP2, CHCHD2
Complex 09156.1: ZC3H11A, VIRMA, ALYREF, SPEN
Complex 09157.1: TNRC6A, AGO3, AGO4, AGO1, TNRC6B
Complex 09158.1: PGRMC2, KITLG, CAMK1
Complex 09159.1: LETM1, CYB5R3, TSFM, RECQL, PIN1, CTNNBL1, RBM12
Complex 09160.1: ZNF7, ZSCAN25, ZNF629
Complex 09161.1: ALDH1B1, TMEM177, PTPMT1, SLC25A46
Complex 09162.1: MECP2, NMNAT1, NLE1, ZC3H4
Complex 09163.1: C1orf226, AHCYL1, NOS1AP, PIP4K2A, AFF3, PIP4K2B, TCOF1, GRM3, MEX3C, MEX3B, PLCD3, PIP4K2C, PNISR, LENG8, DIP2C
Complex 09164.1: LIG1, ZBTB2
Complex 09165.1: SPTBN2, ACTN4, TOM1, WDR1, PALM, FLOT1, GNAI2, FYN, ANXA2, YES1, LYN, ACTN1, CD59, GNA11, NF2, GNAQ, RAC3, S100A10, RAP1B, RRAS2, RAB1A, RAP1A, GNAI1, BASP1, GNAS, SPTBN1, AHNAK, TWF1, SPTAN1, DSG2, FLOT2, FBXO46, SSH2, CCNY, GPRC5A, GNG12, ABCG2, RAP2C, CSNK1G3
Complex 09166.1: NHERF1, NDRG1, VAT1, UBE2T, CDV3, TLN1
Complex 09167.1: CENPX, CENPS, FAAP24, CFAP68
Complex 09168.1: ZNF217, UBALD2, ZNF430
